# PPP5C (protein phosphatase 5 catalytic subunit)

Organism: Homo sapiens
Source: DEPOD

Protein substrates and sites (8):
- BAD (BCL2 associated agonist of cell death): Thr-117 SYPAGtEEDEG (in vitro); PMID 22820751
- CDC37 (cell division cycle 37, HSP90 cochaperone): Ser-13 DHIEVsDDEDE (in vitro and in vivo); PMID 18922470
- CILK1 (ciliogenesis associated kinase 1): Thr-157 SKPPYtDYVST (in vitro and in vivo); PMID 16954377
- CSNK1E (casein kinase 1 epsilon): (in vitro); PMID 16790549
- MAP3K5 (mitogen-activated protein kinase kinase kinase 5): Thr-845 NPCTEtFTGTL (in vitro and in vivo); PMID 11689443, 17456047
- MAPT (microtubule associated protein tau): Ser-198, Ser-199, Ser-202, Thr-205, Thr-212, Ser-214, Ser-235, Ser-262, Ser-396, Ser-404, Ser-409 in Isoform Tau-F (Tau-4) DRSGYsSPGSP, RSGYSsPGSPG, YSSPGsPGTPG, PGSPGtPGSRS, GSRSRtPSLPT, RSRTPsLPTPP, RTPPKsPSSAK, KSKIGsTENLK, EIVYKsPVVSG, VSGDTsPRHLS, SPRHLsNVSST (in vitro); PMID 16262633, 12435421
- NR3C1 (nuclear receptor subfamily 3 group C member 1): Ser-211 KETNEsPWRSD (in vivo); PMID 19586900
- RAF1 (Raf-1 proto-oncogene, serine/threonine kinase): Ser-338 RGQRDsSYYWE (in vitro and in vivo); PMID 16892053
